Compound: Atractyloside B
KEGG compound C17859

## Properties
* Formula: C21H38O10
* Exact mass: 450.2465
* Mol weight: 450.52

## Cross-references
* PubChem: 163311860
* KNApSAcK: C00031611
